Organism: Homo sapiens
Source: PhosphoSitePlus regulatory sites

Modified sites with a known effect (3):
- S174 phosphorylation: LESSPTAsGSSVSPG | function: protein degradation | process: cell cycle regulation; cell growth, induced; apoptosis, inhibited; cytoskeletal reorganization; cell adhesion, inhibited | PMID 35469017
- S176 phosphorylation: SSPTASGsSVSPGLY | function: protein degradation | process: cell cycle regulation; cell growth, induced; apoptosis, inhibited; cytoskeletal reorganization; cell adhesion, inhibited | PMID 35469017
- S179 phosphorylation: TASGSSVsPGLYSKT | function: protein degradation | process: cell cycle regulation; cell growth, induced; apoptosis, inhibited; cytoskeletal reorganization; cell adhesion, inhibited | PMID 35469017

Protein: FERMT1 (FERM domain containing kindlin 1)
Protein type: Cytoskeletal; Motility/polarity/chemotaxis
UniProt: Q9BQL6
